MNXR136291: isopentadecanoyl-lipoteichoic acid synthesis (n=24), linked, unsubstituted

Reaction: 24 CMP + Isopentadecanoyllipoteichoic acid (n=24), linked, unsubstituted = Diglucosyl-1,2 diisopentadecanoylglycerol + 24 CDP-glycerol
Not balanced or not checked.
EC numbers: 2.7.8.12 (teichoic acid poly(glycerol phosphate) polymerase)

The same reaction in each source database:
- ModelSEED rxn10295 (isopentadecanoyl-lipoteichoic acid synthesis (n=24), linked, unsubstituted): 24 CDPglycerol + Diglucosyl-1,2 diisopentadecanoylglycerol = 24 CMP + 24 H+ + Isopentadecanoyllipoteichoic acid (n=24), linked, unsubstituted
